Reaction: 1,2-Diacyl-sn-glycerol(14:0/16:1(9Z)) (MNXM1091499) + Phosphatidylethanolamine(18:0/16:1(9Z)) (MNXM1093868) = Triacylglycerol (14:0/16:1(9Z)/16:1(9Z)) (MNXM1094160) + 1-octadecanoyl-sn-glycero-3-phosphoethanolamine (MNXM722840)
Not balanced or not checked.
Compounds:
- 1,2-Diacyl-sn-glycerol(14:0/16:1(9Z)) (MNXM1091499; biggM:12dgr1401619Z)
- Phosphatidylethanolamine(18:0/16:1(9Z)) (MNXM1093868; biggM:pe1801619Z)
- Triacylglycerol (14:0/16:1(9Z)/16:1(9Z)) (MNXM1094160; biggM:tag1401619Z1619Z)
- 1-octadecanoyl-sn-glycero-3-phosphoethanolamine (MNXM722840; chebi:75036), C23H48NO7P, charge 0, SMILES CCCCCCCCCCCCCCCCCC(=O)OC[C@@H](O)COP(=O)([O-])OCC[NH3+]

The same reaction in each source database:
- BiGG: 1-Acyl-sn-glycero-3-phosphoethanolamine (n-C18:0) + Triacylglycerol (14:0/16:1(9Z)/16:1(9Z)) = 1,2-Diacyl-sn-glycerol(14:0/16:1(9Z)) + Phosphatidylethanolamine(18:0/16:1(9Z))

Names: Phospholipid: diacylglycerol acyltransferase (14:0/16:1(9Z)/16:1(9Z))

Source identifiers: BiGG PLDAGAT_MYRS_HDE_HDE_PE_12_c
MetaNetX MNXR161734
